Ortholog: chromatin structure-remodeling complex protein RSC7
KEGG ortholog K11761
Symbol: NPL6, RSC7

Functional classification:
  KEGG Orthology (KO) > Brite Hierarchies > Protein families: genetic information processing > Transcription machinery
  KEGG Orthology (KO) > Brite Hierarchies > Protein families: genetic information processing > Chromosome and associated proteins
  Transcription machinery > Eukaryotic type > RNA polymerase II system > Coactivators > RSC complex
  Chromosome and associated proteins > Eukaryotic type > Chromatin remodeling factors > RSC complex

Genes in model organisms:
  Saccharomyces cerevisiae (budding yeast): NPL6
  Schizosaccharomyces pombe (fission yeast): rsc7, snf59

References:
  Wilson B et al. The RSC chromatin remodeling complex bears an essential fungal-specific protein module with broad functional roles. Genetics 172:795-809 (2006) doi:10.1534/genetics.105.047589
